PMP2 (Homo sapiens): relations recorded in Comparative Toxicogenomics Database
This database curates links between chemicals and genes. Its gene-to-gene pairs are inferred by rule, often only because both genes are linked to the same chemical, so the cited papers may not show a direct effect.

PMP2 has its expression controlled by NOG [PMID 27188386].
PMP2 is affected by Delta(9)-tetrahydrocannabinol [PMID 29691375]; Lactic Acid [PMID 30851411]; S-(1,2-dichlorovinyl)-L-cysteine [PMID 35811015]; benzo[a]pyrene [PMID 27901495]; bisphenol A [PMID 31601247]; dorsomorphin [PMID 27188386]; entinostat [PMID 27188386]; folic acid [PMID 21867686]; fulvestrant [PMID 31601247]; lead(0) [PMID 28903495]; sodium arsenite [PMID 28589171]; urethane [PMID 28818685]; valproic acid [PMID 26272509, 27188386, 28001369, 29154799].